Type: natural product

Targets:
1. Kv1.1 [Kcna1] (channel blocker; pIC50 5.1; mouse; PMID 7517498)
2. Kv1.2 [Kcna2] (channel blocker, pore blocker; pKd 4.5; rat; PMID 7517498)
3. Kv1.5 [KCNA5] (channel blocker; pKd 4.6; human; PMID 7517498)
4. Kv1.7 [Kcna7] (channel blocker; pIC50 4.7; mouse; PMID 9488722)
5. Kv3.1 [Kcnc1] (channel blocker; pIC50 4.3; mouse; PMID 7517498)
6. TRPV1 [Trpv1] (activator, agonist; pEC50 7.5; rat; PMID 9349813)
7. TRPV1 [Trpv1] (activator, agonist; pEC50 9.8; mouse; PMID 15489017)
8. TRPV1 [TRPV1] (activator, agonist, non-selective; pEC50 8.4; human; PMID 11301059)

Ligand: resiniferatoxin